Reaction: 3 Oxophenyloctanoyl CoA + CoA = Phenyl Hexanoyl CoA Phe C160CoA + acetyl-CoA
Not balanced or not checked.

The same reaction in each source database:
- BiGG: Acetyl-CoA + Phenyl Hexanoyl CoA  Phe C160CoA = Coenzyme A + 3 Oxophenyloctanoyl CoA

Names: Acetyl CoA C acyltransferase 3 oxophenyloctanoyl CoA

Source identifiers: BiGG KAT14
MetaNetX MNXR159031
